ADP--thymidine kinase
Rhea reaction RHEA:13413

Enzyme classification: EC 2.7.1.118, ADP--thymidine kinase
Equation: thymidine + ADP = dTMP + AMP + H(+)
Left side:
- thymidine: CHEBI:17748; formula C10H14N2O5, charge 0; SMILES Cc1cn([C@H]2C[C@H](O)[C@@H](CO)O2)c(=O)[nH]c1=O
- ADP [ADP(3−)]: CHEBI:456216; formula C10H12N5O10P2, charge -3; SMILES Nc1ncnc2c1ncn2[C@@H]1O[C@H](COP(=O)([O-])OP(=O)([O-])[O-])[C@@H](O)[C@H]1O
Right side:
- dTMP [dTMP(2−)]: CHEBI:63528; formula C10H13N2O8P, charge -2; SMILES Cc1cn([C@H]2C[C@H](O)[C@@H](COP(=O)([O-])[O-])O2)c(=O)[nH]c1=O
- AMP [adenosine 5'-monophosphate(2−)]: CHEBI:456215; formula C10H12N5O7P, charge -2; SMILES Nc1ncnc2c1ncn2[C@@H]1O[C@H](COP(=O)([O-])[O-])[C@@H](O)[C@H]1O
- H(+) [hydron]: CHEBI:15378; formula H, charge 1; SMILES [H+]
Reaction SMILES (left to right): CC1=CN([C@H]2C[C@H](O)[C@@H](CO)O2)C(=O)NC1=O.NC1=NC=NC2=C1N=CN2[C@@H]1O[C@H](COP(=O)([O-])OP(=O)([O-])[O-])[C@@H](O)[C@H]1O>>CC1=CN([C@H]2C[C@H](O)[C@@H](COP(=O)([O-])[O-])O2)C(=O)NC1=O.NC1=NC=NC2=C1N=CN2[C@@H]1O[C@H](COP(=O)([O-])[O-])[C@@H](O)[C@H]1O.[H+]
Status: approved, chemically balanced.
Gene Ontology function: GO:0047628 ADP-thymidine kinase activity
Cross-references: MetaCyc ADP--THYMIDINE-KINASE-RXN; KEGG R01568

Literature: PMID:6293576
